Characterised fungal biosynthetic genes: beticolin 1 (FunBGCs)

Organism: Cercospora sp. JNU001

Genes, in cluster order
- BTG13 (WAU16873.1): dioxygenase BTG13

References: PMID 35862137